XDH (Homo sapiens): relations recorded in PathBank
The pairs below are inferred automatically from reactions and complexes. Any citations are for those, not for the pair itself.

XDH catalyses a step that follows the step catalysed by GAPDH; HSD17B3; HSD3B1; LDHA; MDH1; UGDH.
XDH catalyses a step that precedes the step catalysed by CAT [PMID 6094556, 8670112, 8769411, 10666617, 12637268, 12872997 and 6 more]; DDO; GAPDH; HSD17B3; HSD3B1; IL4I1; MDH1; NADK; TYRP1; UGDH.